4',5'-bis(1,3,2-dithioarsolan-2-yl)fluorescein
Mus musculus, Comparative Toxicogenomics Database, MeSH C113276

4',5'-bis(1,3,2-dithioarsolan-2-yl)fluorescein results in increased expression of protein:
- Hmox1 (PMID 19786557)

Interactions in context:
- 4',5'-bis(1,3,2-dithioarsolan-2-yl)fluorescein binds to and results in increased activity of NFE2L2 protein (PMID 19786557)
